Olfr744 (MGI:MGI:3030578)
GO-CAM causal activity model. Organism: Mus musculus.

Annotated activities:
- Or11g2 acts causally upstream of or within G protein-coupled receptor signaling pathway [sequence alignment: PMID 14611657]
- Or11g2 acts causally upstream of or within sensory perception of smell [sequence alignment: PMID 14611657]
- Or11g2 has olfactory receptor activity [sequence alignment: PMID 14611657]
Other statements:
- Or11g2 (located in membrane) [sequence alignment: PMID 14611657]